YTA6 and YPR096C regulate expression at level of translation
Organism: Saccharomyces cerevisiae S288C
Type: Gene Ontology causal activity model

Activities:
1. activity of YPR096C [no data found: GO_REF:0000015]
   occurs in: cellular_component [GO_REF:0000015]
   part of: positive regulation of translation [PMID 32639961]

2. ATP hydrolysis activity, enabled by YTA6 [sequence similarity: PMID 7754704]
   part of: positive regulation of translation [PMID 32639961]

Gene products: YPR096C, YTA6